Pathway: glycerol degradation via glycerol kinase pathway
Organism: Thermus brockianus

Class: Polyol metabolism

Sub-pathway: sn-glycerol 3-phosphate from glycerol
Step 1 of 1: Glycerol kinase, gene glpK, UniProt Q9X6C9, EC 2.7.1.30
  glycerol + ATP = sn-glycerol 3-phosphate + ADP + H(+) [RHEA:21644]
  Regulation: Inhibited by fructose 1,6-bisphosphate (FBP).
  Evidence for the pathway: by sequence model
